A drug

Properties:
  Formula: C15H24N2O. HCl
  Exact mass: 284.1655
  Mol weight: 284.82

Efficacy:
  Anesthetic (local)

Class:
  Neuropsychiatric agent
  DG02030  Anesthetics
  DG01675  Local anesthetic
  DG01673  Amide type local anesthetic

This drug is Trimecaine hydrochloride.
KEGG drug D08641
Also called: Mesocain (TN)

Classification:
  Drug groups > Neuropsychiatric agent > DG02030  Anesthetics > DG01675  Local anesthetic > DG01673  Amide type local anesthetic > DG01546  Trimecaine

Comment:
  Chemical structure group: DG01546

Cross-references:
  CAS: 1027-14-1
  PubChem: 96025324
  LigandBox: D08641
  J-GLOBAL: J349.660K
